Transcription factor: ID2 (inhibitor of DNA binding 2)
Species: Homo sapiens
Database: OmniPath curated transcription factor targets

Targets, with the resources that list them (2):
- SNAI1 (snail family transcriptional repressor 1): CollecTRI, TRRUST; PMID 22551584
- TERT (telomerase reverse transcriptase): CollecTRI, ExTRI, TRRUST; PMID 14611815
